Silibinin Regulates Tumor Progression and Tumorsphere Formation by Suppressing PD-L1 Expression in Non-Small Cell Lung Cancer (NSCLC) Cells
Silibinin Regulates Tumor Progression and Tumorsphere Formation by Suppressing PD-L1 Expression in Non-Small Cell Lung Cancer (NSCLC) Cells. Alexis Rugamba, et al. Cells. 2021 Jul;10(7):1632. PMC8307196, F7

Molecular regulatory mechanism behind the anticancer activity of silibinin in NSCLC cells. (A) Molecular mechanism of NSCLC without silibinin and (B) silibinin exhibits an inhibitory effect on EGFR-mediated PI3K/AKT and JAK2/STAT5 signaling pathway and thereby PD-L1 inhibition (SB: Silibinin).

Automatic matches of the figure's words to Homo sapiens gene names (unchecked): EGF, JAK2, EGFR, STAT5B
